2'-deamino-2'-hydroxy-6'-oxoparomamine (cpd24204) in ModelSEED biochemistry

formula C12H24N2O8, charge 2, mass 322.0; SMILES [NH3+][C@@H]1C[C@H]([NH3+])[C@@H](O[C@H]2O[C@H](C=O)[C@@H](O)[C@H](O)[C@H]2O)[C@H](O)[C@H]1O; InChIKey NINNJPOSRPHVPI-JCLMPDJQSA-P

Synonyms: (1R,3S,4R,5R,6S)-4-(alpha-D-gluco-hexodialdo-1,5-pyranosyloxy)-5,6-dihydroxycyclohexane-1,3-diaminium; 2'-Deamino-2'-hydroxy-6'-dehydroparomamine; 2'-deamino-2'-hydroxy-6'-dehydroparomamine

KEGG C20351; MetaCyc CPD-14156; ChEBI 67214

Formed in:
- 2-Oxoglutarate + 2'-deamino-2'-hydroxyneamine <=> L-Glutamate + 2'-deamino-2'-hydroxy-6'-oxoparomamine (rxn23406, EC 2.6.1.-, 2.6.1.94)
- O2 + 2'-deamino-2'-hydroxyparomamine => H2O2 + 2'-deamino-2'-hydroxy-6'-oxoparomamine (rxn23435, EC 1.1.3.-)